References for The Bridge-like Lipid Transfer Protein (BLTP) Family (TC 1.R.2)

AbdelAleem, A., N. Haddad, G. Al-Ettribi, A. Crunk, and A. Elsotouhy. (2023). Cohen syndrome and early-onset epileptic encephalopathy in male triplets: two disease-causing mutations in VPS13B and NAPB. Neurogenetics. [Epub: Ahead of Print]
Afridi, T.U.K., A. Fatima, H.S. Satti, Z. Akram, I.K. Yousafzai, W.B. Naeem, N. Fatima, A. Ali, Z. Iqbal, A. Khan, M. Shahzad, C. Liu, M. Toft, F. Zhang, M. Tariq, E.E. Davis, and T.N. Khan. (2024). Exome sequencing in four families with neurodevelopmental disorders: genotype-phenotype correlation and identification of novel disease-causing variants in VPS13B and RELN. Mol. Genet. Genomics 299: 55.
Amos, C., P. Xu, and P. De Camilli. (2023). Erythroid Differentiation Dependent Interaction of VPS13A with XK at the Plasma Membrane of K562 Cells. Contact (Thousand Oaks) 6: 25152564231215133.
Banerjee, S., S. Daetwyler, X. Bai, M. Michaud, J. Jouhet, S. Madhugiri, E. Johnson, C.W. Wang, R. Fiolka, A. Toulmay, and W.A. Prinz. (2024). The Vps13-like protein BLTP2 is pro-survival and regulates phosphatidylethanolamine levels in the plasma membrane to maintain its fluidity and function. bioRxiv.
Dai, A., P. Xu, C. Amos, K. Fujise, Y. Wu, H. Yang, J.N. Eisen, A. Guillén-Samander, and P. De Camilli. (2025). Multiple interactions recruit BLTP2 to ER-PM contacts to control plasma membrane dynamics. J. Cell Biol. 224:.
Duplomb, L., S. Duvet, D. Picot, G. Jego, S. El Chehadeh-Djebbar, N. Marle, N. Gigot, B. Aral, V. Carmignac, J. Thevenon, E. Lopez, J.B. Rivière, A. Klein, C. Philippe, N. Droin, E. Blair, F. Girodon, J. Donadieu, C. Bellanné-Chantelot, L. Delva, J.C. Michalski, E. Solary, L. Faivre, F. Foulquier, and C. Thauvin-Robinet. (2014). Cohen syndrome is associated with major glycosylation defects. Hum Mol Genet 23: 2391-2399.
Hanna, M.G., P.H. Suen, Y. Wu, K.M. Reinisch, and P. De Camilli. (2022). SHIP164 is a chorein motif lipid transfer protein that controls endosome-Golgi membrane traffic. J. Cell Biol. 221:.
Hosseinzadeh, Z., S. Hauser, Y. Singh, L. Pelzl, S. Schuster, Y. Sharma, P. Höflinger, N. Zacharopoulou, C. Stournaras, D.L. Rathbun, E. Zrenner, L. Schöls, and F. Lang. (2020). Decreased Na/K ATPase Expression and Depolarized Cell Membrane in Neuron.s Differentiated from Chorea-Acanthocytosis Patients. Sci Rep 10: 8391.
Kang, Y., K.S. Lehmann, H. Long, A. Jefferson, M. Purice, M. Freeman, and S. Clark. (2025). Structural basis of lipid transfer by a bridge-like lipid-transfer protein. Nature. [Epub: Ahead of Print]
Koike, S. and R. Jahn. (2019). SNAREs define targeting specificity of trafficking vesicles by combinatorial interaction with tethering factors. Nat Commun 10: 1608.
Lee, Y.K., S.K. Hwang, S.K. Lee, J.E. Yang, J.H. Kwak, H. Seo, H. Ahn, Y.S. Lee, J. Kim, C.S. Lim, B.K. Kaang, J.H. Lee, J.A. Lee, and K. Lee. (2020). Cohen Syndrome Patient iPSC-Derived Neurospheres and Forebrain-Like Glutamatergic Neuron.s Reveal Reduced Proliferation of Neural Progenitor Cells and Altered Expression of Synapse Genes. J Clin Med 9:.
Lee, Y.K., S.K. Lee, S. Choi, Y.H. Huh, J.H. Kwak, Y.S. Lee, D.J. Jang, J.H. Lee, K. Lee, B.K. Kaang, C.S. Lim, and J.A. Lee. (2020). Autophagy pathway upregulation in a human iPSC-derived neuronal model of Cohen syndrome with VPS13B missense mutations. Mol Brain 13: 69.
Muñoz-Braceras, S., A.R. Tornero-Écija, O. Vincent, and R. Escalante. (2019). VPS13A is closely associated with mitochondria and is required for efficient lysosomal degradation. Dis Model Mech 12:.
Otto, G.P., M. Razi, J. Morvan, F. Stenner, and S.A. Tooze. (2010). A novel syntaxin 6-interacting protein, SHIP164, regulates syntaxin 6-dependent sorting from early endosomes. Traffic 11: 688-705.
Seifert, W., J. Kühnisch, T. Maritzen, D. Horn, V. Haucke, and H.C. Hennies. (2011). Cohen syndrome-associated protein, COH1, is a novel, giant Golgi matrix protein required for Golgi integrity. J. Biol. Chem. 286: 37665-37675.
Seifert, W., J. Kühnisch, T. Maritzen, S. Lommatzsch, H.C. Hennies, S. Bachmann, D. Horn, and V. Haucke. (2015). Cohen syndrome-associated protein COH1 physically and functionally interacts with the small GTPase RAB6 at the Golgi complex and directs neurite outgrowth. J. Biol. Chem. 290: 3349-3358.
Yeshaw, W.M., M. van der Zwaag, F. Pinto, L.L. Lahaye, A.I. Faber, R. Gómez-Sánchez, A.M. Dolga, C. Poland, A.P. Monaco, S.C. van IJzendoorn, N.A. Grzeschik, A. Velayos-Baeza, and O.C. Sibon. (2019). Human VPS13A is associated with multiple organelles and influences mitochondrial morphology and lipid droplet motility. Elife 8:.